A mathematical model

Compartments: extraCellular; sol; nucleus; pm; nm

Species
- tyrPstat3 dimer [sol]: symbol PstatDimer_sol; initial 0
- stat kinase: symbol statKinase_sol; in sol; initial (0.005 * sin((7.865E-4 * ( - 500.0 + t))) * ((t > 500.0) && (t < 4494.39625)))
- tyrosine phosphorylated stat3 [nucleus]: symbol Pstat_nucleus; initial 0
- stat3 [sol]: symbol stat_sol; initial 1
- tyrosine phosphorylated stat3 [sol]: symbol Pstat_sol; initial 0
- stat3 [nucleus]: symbol stat_nucleus; initial 0
- tyrPstat3 dimer [nucleus]: symbol PstatDimer_nucleus; initial 0
- stat3 phosphatase: symbol statPhosphatase_nucleus; in nucleus; initial 0.05

Reactions
1. PstatDimerisationSol: 2 tyrosine phosphorylated stat3 [sol] <=> tyrPstat3 dimer [sol]
   rate = ((Kf_PstatDimerisation * pow(Pstat_sol,2.0)) - (Kr_PstatDimerisation * PstatDimer_sol))
   with Kf_PstatDimerisation = 0.6 s-1.uM-1, Kr_PstatDimerisation = 0.03 s-1
   in sol
2. statDephosphorylation: tyrosine phosphorylated stat3 [nucleus] <=> stat3 [nucleus]
   modifier: stat3 phosphatase (raises the rate)
   rate = (Kcat_dephos * statPhosphatase_nucleus * Pstat_nucleus / (Km_dephos + Pstat_nucleus))
   with Kcat_dephos = 1 s-1, Km_dephos = 2 uM
   in nucleus
3. statPhosphorylation: stat3 [sol] <=> tyrosine phosphorylated stat3 [sol]
   modifier: stat kinase (raises the rate)
   rate = (Kcat_phos * statKinase_sol * stat_sol / (Km_phos + stat_sol))
   with Km_phos = 4 uM, Kcat_phos = 1 s-1
   in sol
4. PstatDimerisationNuc: 2 tyrosine phosphorylated stat3 [nucleus] <=> tyrPstat3 dimer [nucleus]
   rate = ((Kf_PstatDimerisation * pow(Pstat_nucleus,2.0)) - (Kr_PstatDimerisation * PstatDimer_nucleus))
   with Kf_PstatDimerisation = 0.6 s-1.uM-1, Kr_PstatDimerisation = 0.03 s-1
   in nucleus
5. stat_export: stat3 [sol] <=> stat3 [nucleus]
   modifier: tyrosine phosphorylated stat3 [nucleus]
   rate = (stat_expMax * stat_nucleus / (Ks_exp + stat_nucleus + Pstat_nucleus))
   with stat_expMax = -0.06 uM.um.s-1, Ks_exp = 0.6 uM
   in nm
6. Pstat_export: tyrosine phosphorylated stat3 [sol] <=> tyrosine phosphorylated stat3 [nucleus]
   modifier: stat3 [nucleus]
   rate = (Pstat_expMax * Pstat_nucleus / (Kps_exp + Pstat_nucleus + stat_nucleus))
   with Pstat_expMax = -0.06 uM.um.s-1, Kps_exp = 0.6 uM
   in nm
7. stat_import: stat3 [sol] <=> stat3 [nucleus]
   modifier: tyrosine phosphorylated stat3 [sol] (lowers the rate)
   rate = (stat_impMax * stat_sol / (Ks_imp + stat_sol + Pstat_sol))
   with stat_impMax = 0.003 uM.um.s-1, Ks_imp = 3 uM
   in nm
8. PstatDimer_ import: tyrPstat3 dimer [sol] <=> tyrPstat3 dimer [nucleus]
   rate = (PstatDimer_impMax * PstatDimer_sol / (Kpsd_imp + PstatDimer_sol))
   with Kpsd_imp = 0.3 uM, PstatDimer_impMax = 0.045 uM.um.s-1
   in nm
9. Pstat_import: tyrosine phosphorylated stat3 [sol] <=> tyrosine phosphorylated stat3 [nucleus]
   modifier: stat3 [sol] (lowers the rate)
   rate = (Pstat_impMax * Pstat_sol / (Kps_imp + Pstat_sol + stat_sol))
   with Kps_imp = 3 uM, Pstat_impMax = 0.006 uM.um.s-1
   in nm

This is STATmoduleVariants (Virtual Cell model, repository virtualcell/vcdb).



ps translocates just like s. Thus there is competition between s & ps. I call this 'competitive model' in the study. The signaling properties of this are compared to the 'dimeric model' & the 'monomeric model'.